Glycerol fermentation in Pseudomonas putida (Arthrobacter siderocapsulatus)

Class: Polyol metabolism

Sub-pathway: glycerone phosphate from glycerol (oxidative route)
Step 1 of 2: Glycerol dehydrogenase, gene gldA, UniProt P50173, EC 1.1.1.6
  glycerol + NAD(+) = dihydroxyacetone + NADH + H(+) [RHEA:13769]
  Cofactors: Zn(2+)
